Reaction: (11Z,14Z)-3-oxoicosa-11,14-dienoyl-CoA (MNXM145819) + H(+) (MNXM1) + NADPH (MNXM738702) = NADP(+) (MNXM5) + (3S)-hydroxy-eicosa-cis,cis-11,14-dienoyl-CoA (MNXM730900)
Mass and charge balanced.
Compounds:
- (11Z,14Z)-3-oxoicosa-11,14-dienoyl-CoA (MNXM145819; chebi:74012), C41H64N7O18P3S, charge -4, SMILES CCCCC/C=C\C/C=C\CCCCCCCC(=O)CC(=O)SCCNC(=O)CCNC(=O)[C@H](O)C(C)(C)COP(=O)([O-])OP(=O)([O-])OC[C@H]1O[C@@H](N2C=NC3=C2N=CN=C3N)[C@H](O)[C@@H]1OP(=O)([O-])[O-]
- H(+) (MNXM1; mnx:PROTON), H, charge 1, SMILES [H+]
- NADPH (MNXM738702; chebi:57783), C21H26N7O17P3, charge -4, SMILES NC(=O)C1=CN([C@@H]2O[C@H](COP(=O)([O-])OP(=O)([O-])OC[C@H]3O[C@@H](N4C=NC5=C4N=CN=C5N)[C@H](OP(=O)([O-])[O-])[C@@H]3O)[C@@H](O)[C@H]2O)C=CC1
- NADP(+) (MNXM5; chebi:58349), C21H25N7O17P3, charge -3, SMILES NC(=O)C1=CC=C[N+]([C@@H]2O[C@H](COP(=O)([O-])OP(=O)([O-])OC[C@H]3O[C@@H](N4C=NC5=C4N=CN=C5N)[C@H](OP(=O)([O-])[O-])[C@@H]3O)[C@@H](O)[C@H]2O)=C1
- (3S)-hydroxy-eicosa-cis,cis-11,14-dienoyl-CoA (MNXM730900; biggM:CE4840), C41H66N7O18P3S, charge -4, SMILES CCCCC/C=C\C/C=C\CCCCCCCC(O)CC(=O)SCCNC(=O)CCNC(=O)C(O)C(C)(C)COP(=O)([O-])OP(=O)([O-])OCC1O[C@H](N2C=NC3=C2N=CN=C3N)C(O)C1OP(=O)([O-])[O-]

The same reaction in each source database:
- BiGG: Nicotinamide adenine dinucleotide phosphate + (3S)-hydroxy-eicosa-cis,cis-11,14-dienoyl-CoA = H+ + Nicotinamide adenine dinucleotide phosphate - reduced + 3-oxoeicosa-cis,cis-11,14-dienoyl-CoA

Names: RE3162

Source identifiers: BiGG RE3162C
MetaNetX MNXR103813
